Caption: Schematic illustration of the presumed mechanism of the protective effect of Mn-TAT PTD-Ngb against oxidative injury in PC12 cells.
Paper: Mn-TAT PTD-Ngb attenuates oxidative injury by an enhanced ROS scavenging ability and the regulation of redox signaling pathway. Cui Zhang, et al. Sci Rep. 2019;9:20103. PMC6934865, F6
Pathway figure: Schematic illustration of the presumed mechanism of the protective effect of Mn-TAT PTD-Ngb against oxidative injury in PC12 cells
